S-methyl-5'-thioadenosine degradation I

Organism: Arabidopsis thaliana
Source: AraCyc PMN 17

Identifier: PWY-6754
Pathway class: S-methyl-5'-thioadenosine Degradation
Part of: L-methionine salvage cycle II (plants); L-methionine salvage cycle I (bacteria and plants)
Linked pathways: S-methyl-5'-thioadenosine -> spermine biosynthesis -> spermidine biosynthesis I
References: PMID 15557090, 8694776, 12022921, 2854458

Summary:
Supporting evidence for this pathway in Arabidopsis thaliana col: This pathway is on the list of Ubiquitous Plant Pathways (UPP) that was generated for the COMET project, which includes pathways that are thought to be present in all or most land plants. All UPP pathways are automatically imported into databases regardless of Pathologic predictions. Summary from MetaCyc: General Background S-methyl-5'-thioadenosine (MTA) is a side product in the biosynthesis of several important compounds. An important case is polyamine synthesis, where L-methionine is consumed through the utilization of S-adenosyl-L-methionine (SAM) in a reaction that releases MTA (see the pathway superpathway of polyamine biosynthesis II). MTA is a strong inhibitor of polyamine biosynthesis and transmethylation reactions, and its concentration needs to be tightly regulated. Another example is found in the pathogen Pseudomonas aeruginosa, where MTA is a by product in the synthesis of the autoinducer compounds PAI-1 and PAI-1-2 (see autoinducer AI-1 biosynthesis). To ensure that the pathways that produce MTA as a byproduct are not blocked, the organism must remove this compound. The most common way of achieving it is through the methionine salvage pathway, in which MTA is recycled through a series of reactions back to AMP and L-methionine. While the methionine salvage pathway is widely conserved, its initial steps, converting MTA to S-methyl-5-thio-α-D-ribose 1-phosphate, differ among microorganisms and plants (such as the bacteria Klebsiella pneumoniae [PMID 8694776] and Bacillus subtilis [PMID 12022921]), protozoans (such as Giardia intestinalis and Plasmodium falciparum [PMID 2854458]) and mammalian cells. The different routes employed by these organisms are described in the different pathways under S-methyl-5'-thioadenosine Degradation. About This Pathway This pathway is found mostly in bacteria and plants. In it MTA is degraded to S-methyl-5-thio-α-D-ribose 1-phosphate (MTRP) in two steps; MTA is initially cleaved to adenine and 5-(methylsulfanyl)-D-ribose (MTR) by ENZRXN-1450, followed by phosphorylation of MTR to MTRP by KP1_RS07375-MONOMER.

Steps:
1. S-methyl-5'-thioadenosine + H2O => 5-(methylsulfanyl)-D-ribose + adenine (EC 3.2.2.9, 3.2.2.16; METHYLTHIOADENOSINE-NUCLEOSIDASE-RXN)
   enzyme: adenosylhomocysteine nucleosidase, encoded by AT4G28940, AT4G24340, AT4G24350
   enzyme: methylthioadenosine nucleosidase, encoded by AT4G38800, AT4G34840
2. ATP + 5-(methylsulfanyl)-D-ribose => H+ + ADP + S-methyl-5-thio-α-D-ribose 1-phosphate (EC 2.7.1.100; 5-METHYLTHIORIBOSE-KINASE-RXN)
   enzyme: S-methyl-5-thioribose kinase, encoded by AT1G49820

Genes (6): AT4G28940, MTN1, AT4G24340, AT4G34840, AT4G24350, MTK
